Organisms with evidence: Rhodospirillum rubrum, Methanosarcina barkeri, Pyrococcus furiosus, Caldanaerobacter subterraneus subsp. tengcongensis, Cupriavidus necator, Synechocystis sp. PCC 6803
Source: MetaCyc
The source copy stores no step order; order and directions below are inferred from shared metabolites.

Steps:
1. 2 reduced ferredoxin [iron-sulfur] cluster + 2 H+ <=> H2 + 2 oxidized ferredoxin [iron-sulfur] cluster (EC 1.12.7.2)
   enzyme: Fe hydrogenase, gene not recorded; activated by Fe-hydrogenase assembly protein
   enzyme: hydrogenase [Rhodospirillum rubrum], encoded by cooH (P31895) + cooU (P72319) + cooX (P72318) + cooL (P72317) + cooK (P77937) + cooM (P72316)
   enzyme: Ech hydrogenase [Methanosarcina barkeri], encoded by echA (O59652) + echB (O59653) + echC (O59654) + echD (O59655) + echE (O59656) + echF (O59657); cofactors: a [4Fe-4S] iron-sulfur cluster, Ni2+
   enzyme: hydrogenase [Pyrococcus furiosus], encoded by mbhN (Q8U0Z4) + mbhM (Rru_A1562) + mbhL (mll1367) + mbhK (RF_0565) + mbhJ (Q9V0S7), mbhA, mbhB, mbhC, mbhD, mbhE, mbhF, mbhG, mbhH, mbhI
   enzyme: hydrogenase, encoded by HYDA1
   enzyme: hydrogenase [Caldanaerobacter subterraneus], encoded by echA, echB, echC, echD, echE, echF
2. NAD+ + H2 <=> NADH + H+ (EC 1.12.1.2)
   enzyme: hydrogen dehydrogenase [Caldanaerobacter subterraneus], encoded by hydD (Q8RBD0) + hydB (Q8RBC9) + hydA (Q8RBC8); cofactors: FMN
   enzyme: hydrogenase [Cupriavidus necator], encoded by hoxY (PHG090) + hoxH (PHG091) + hoxU (PHG089) + hoxF (PHG088); cofactors: a [3Fe-3S] iron-sulfur cluster, a [2Fe-2S] iron-sulfur cluster, a [4Fe-4S] iron-sulfur cluster, FMN; inhibited by Na+, Cu2+, Cd2+, Hg2+, sodium chloride, p-chloromercuribenzoate (competitive); located in cytosol
   enzyme: hydrogenase [Synechocystis sp. PCC 6803], encoded by hoxU (P74022) + hoxF (P74024) + hoxH (P74018) + hoxY (P74021), hoxE
   enzyme: hydrogenase [Caldanaerobacter subterraneus], encoded by hydC

Genes (36): cooH, cooU, cooX, cooL, cooK, cooM, echA, echB, echC, echD, echE, echF, mbhN, mbhM, mbhL, mbhK, mbhJ, mbhA, mbhB, mbhC, mbhD, mbhE, mbhF, mbhG, mbhH, mbhI, HYDA1, hydD, hydB, hydA, hoxY, hoxH, hoxU, hoxF, hoxE, hydC

This is the pathway superpathway of hydrogen production

Identifier: PWY-6751
Pathway class: Hydrogen Production
Expected taxonomic range: Bacteria; Archaea
